Pathway figure: The catalytic reaction cycle and inactivation pathway for peroxidase-like enzymes.figure()
Paper: PMC5217479
